A KEGG ortholog group

[Reactions catalysed]
- GDP-L-fucose + Paragloboside <=> GDP + III3Fuc-nLc4Cer (R06025)
- GDP-L-fucose + nLc6Cer <=> GDP + V3Fuc-nLc6Cer (R06038)
- GDP-L-fucose + nLc8Cer <=> GDP + G00084 (R06039)
- GDP-L-fucose + Sialyl-3-paragloboside <=> GDP + IV3NeuAc,III3Fuc-nLc4Cer (R06075)
- GDP-L-fucose + VI2Fuc-nLc6 <=> GDP + G00081 (R06076)
- GDP-L-fucose + IV2Fuc-nLc4Cer <=> GDP + III3,IV2Fuc-nLc4Cer (R06095)
- GDP-L-fucose + V3Fuc-nLc6Cer <=> GDP + V3Fuc,III3Fuc-nLc6Cer (R06221)
- GDP-L-fucose + G00084 <=> GDP + G00085 (R06222)
- GDP-L-fucose + G00085 <=> GDP + G00086 (R06224)
- GDP-L-fucose + G00081 <=> GDP + Trifucosyl Lewis y (R06227)
- GDP-L-fucose + nLc6Cer <=> GDP + III3Fuc-nLc6Cer (R06230)

[Pathways]
- Glycosphingolipid biosynthesis - lacto and neolacto series (map00601)
- Metabolic pathways (map01100)

[Functional classification]
- KEGG Orthology (KO) > Brite Hierarchies > Protein families: metabolism > Glycosyltransferases
- Enzymes > 2. Transferases > 2.4  Glycosyltransferases > 2.4.1  Hexosyltransferases > 2.4.1.65  3-galactosyl-N-acetylglucosaminide 4-alpha-L-fucosyltransferase
- Glycosyltransferases > Glycan extension > Lewis blood group
- Glycosyltransferase reactions [br08203.html] > Fucosyltransferase reactions

The ortholog described above: galactoside alpha-1,3-fucosyltransferase 5
KEGG ortholog K07633
Symbol: FUT5
EC: 2.4.1.65

[Genes in model organisms]
- Homo sapiens (human): FUT5

[Cross-references]
- GO: 0046920
- CAZy: GT10

[References]
- Weston BW et al. Isolation of a novel human alpha (1,3)fucosyltransferase gene and molecular comparison to the human Lewis blood group alpha (1,3/1,4)fucosyltransferase gene. Syntenic, homologous, nonallelic genes encoding enzymes with distinct acceptor substrate specificities. J Biol Chem 267:4152-60 (1992) PMID:1740457
